Protoheme biosynthesis in Marinomonas sp. (strain MWYL1)

Class: Porphyrin-containing compound metabolism

Sub-pathway: protoheme from protoporphyrin-IX
Step 1 of 1: Ferrochelatase, gene hemH (Mmwyl1_2215), UniProt A6VXF8, EC 4.98.1.1
  heme b + 2 H(+) = protoporphyrin IX + Fe(2+) [RHEA:22584]
  Location: Cytoplasm
  Function: Catalyzes the ferrous insertion into protoporphyrin IX.
  Evidence for the pathway: by sequence model
